BioModels BIOMD0000000522: Muraro2014 - Vascular patterning in Arabidopsis roots

Organism: Arabidopsis
Publication: PMID 24381155
Annotated as: GO:0010051

Muraro2014 - Vascular patterning in Arabidopsis roots
Using a multicellular model, maintanence of vascular patterning in Arabidopsis roots has been studied. The model that is provided here is the single-cell version of the model. The two-cell and multicellular models described in the paper can be downloaded as python scripts (follow the curation tab to get these files).
This model is described in the article:
Integration of hormonal signaling networks and mobile microRNAs is required for vascular patterning in Arabidopsis roots.
Muraro D, Mellor N, Pound MP, Help H, Lucas M, Chopard J, Byrne HM, Godin C, Hodgman TC, King JR, Pridmore TP, Helariutta Y, Bennett MJ, Bishopp A.
Proc Natl Acad Sci U S A. 2014 Jan 14;111(2):857-62.
Abstract:
As multicellular organisms grow, positional information is continually needed to regulate the pattern in which cells are arranged. In the Arabidopsis root, most cell types are organized in a radially symmetric pattern; however, a symmetry-breaking event generates bisymmetric auxin and cytokinin signaling domains in the stele. Bidirectional cross-talk between the stele and the surrounding tissues involving a mobile transcription factor, SHORT ROOT (SHR), and mobile microRNA species also determines vascular pattern, but it is currently unclear how these signals integrate. We use a multicellular model to determine a minimal set of components necessary for maintaining a stable vascular pattern. Simulations perturbing the signaling network show that, in addition to the mutually inhibitory interaction between auxin and cytokinin, signaling through SHR, microRNA165/6, and PHABULOSA is required to maintain a stable bisymmetric pattern. We have verified this prediction by observing loss of bisymmetry in shr mutants. The model reveals the importance of several features of the network, namely the mutual degradation of microRNA165/6 and PHABULOSA and the existence of an additional negative regulator of cytokinin signaling. These components form a plausible mechanism capable of patterning vascular tissues in the absence of positional inputs provided by the transport of hormones from the shoot.

Compartments: compartment (size 1) GO:0005623

Species
- Auxin: initial 0; UniProt Q96247 AUX1
- Cytokinin: initial 0; CHEBI:23530
- AHP6m: initial 0; UniProt Q9SSC9 AHP6
- AHP6p: initial 0; UniProt Q9SSC9 AHP6
- IAA2m: initial 0; UniProt P49678 IAA2
- IAA2p: initial 0; UniProt P49678 IAA2
- ARR5m: initial 0; UniProt Q9SB04 ARR5
- ARR5p: initial 0; UniProt Q9SB04 ARR5
- PHBm: initial 0; UniProt O04291 ATHB-14
- PHBp: initial 0; UniProt O04291 ATHB-14
- CKX3m: initial 0; UniProt Q9LTS3 CKX3
- CKX3p: initial 0; UniProt Q9LTS3 CKX3
- PIN3m: initial 0; UniProt Q9S7Z8 PIN3
- PIN1m: initial 0; UniProt Q9SL42 PIN1
- PIN7m: initial 0; UniProt Q940Y5 PIN7
- miRNA: initial 0

Rules and equations
- F_AHP6 = (b_ahp6 + (Auxin / theta_Ax)^hill_ax) / (1 + (Auxin / theta_Ax)^hill_ax + (PHBp / theta_PHB)^hill_phb)
- F_ARR5 = (b_arr5 + (Cytokinin / theta_Ck)^hill_ck) / (1 + (Cytokinin / theta_Ck)^hill_ck + (AHP6p / theta_AHP6)^hill_ahp6)
- F_CK = 1 / (1 + (CKX3p / theta_CKX3)^hill_ckx3)
- F_IAA2 = (b_iaa2 + (Auxin / theta_Ax)^hill_ax) / (1 + (Auxin / theta_Ax)^hill_ax)
- F_PIN1 = (b_pin1 + (ARR5p / theta_ARR5)^hill_arr5) / (1 + (ARR5p / theta_ARR5)^hill_arr5)
- F_PIN3 = b_pin3
- F_PIN7 = (b_pin7 + (ARR5p / theta_ARR5)^hill_arr5) / (1 + (ARR5p / theta_ARR5)^hill_arr5)
- d(Auxin)/dt = phloem_rate_ax * p_ax - d_ax * Auxin
- d(Cytokinin)/dt = phloem_rate_ck * p_ck * F_CK - d_ck * Cytokinin
- d(miRNA)/dt = 0
- d(PHBm)/dt = p_phb - d_phb * PHBm - d_mirna_mrna * PHBm * miRNA
- d(AHP6m)/dt = lambda_AHP6 * F_AHP6 - mu_m_AHP6 * AHP6m
- d(IAA2m)/dt = lambda_IAA2 * F_IAA2 - mu_m_IAA2 * IAA2m
- d(ARR5m)/dt = lambda_ARR5 * F_ARR5 - mu_m_ARR5 * ARR5m
- d(PIN1m)/dt = lambda_PIN1 * F_PIN1 - mu_m_PIN1 * PIN1m
- d(PIN3m)/dt = lambda_PIN3 * F_PIN3 - mu_m_PIN3 * PIN3m
- d(PIN7m)/dt = lambda_PIN7 * F_PIN7 - mu_m_PIN7 * PIN7m
- d(AHP6p)/dt = delta_AHP6 * AHP6m - mu_p_AHP6 * AHP6p
- d(IAA2p)/dt = delta_IAA2 * IAA2m - mu_p_IAA2 * IAA2p
- d(ARR5p)/dt = delta_ARR5 * ARR5m - mu_p_ARR5 * ARR5p
- d(PHBp)/dt = delta_PHB * PHBm - mu_p_PHB * PHBp
- d(CKX3p)/dt = delta_CKX3 * CKX3m - mu_p_CKX3 * CKX3p

Parameters
p_ax = 0.06; p_ck = 2; d_ax = 1; d_ck = 10; phloem_rate_ax = 1; all_section_rate_ax = 1; phloem_rate_ck = 1; all_section_rate_ck = 1; lambda_AHP6 = 2; lambda_IAA2 = 10; lambda_ARR5 = 20; lambda_PIN1 = 0
lambda_PIN3 = 0; lambda_PIN7 = 1; mu_m_PHB = 1; mu_m_AHP6 = 1; mu_m_IAA2 = 10; mu_m_ARR5 = 10; mu_m_PIN1 = 0; mu_m_PIN3 = 0; mu_m_PIN7 = 1; delta_PHB = 1; delta_AHP6 = 1; delta_IAA2 = 10
delta_ARR5 = 10; delta_PIN1 = 0; delta_PIN3 = 0; delta_PIN7 = 5; delta_CKX3 = 1; mu_p_PHB = 1; mu_p_AHP6 = 1; mu_p_IAA2 = 10; mu_p_ARR5 = 10; mu_p_PIN1 = 0; mu_p_PIN3 = 0; mu_p_PIN7 = 1
mu_p_CKX3 = 1; theta_Ax = 0.25; theta_Ck = 0.5; theta_AHP6 = 0.04; theta_ARR5 = 0.1; theta_PHB = 0.4; theta_CKX3 = 0.05; p_phb = 2; d_phb = 1; p_mirna = 32.5; d_mirna = 1; d_mirna_mrna = 10
p_ckx3 = 5; d_ckx3 = 1; b_pin3 = 1; b_pin1 = 0; b_pin7 = 0; b_ahp6 = 0; b_arr5 = 0; b_iaa2 = 0; hill_ax = 2; hill_ck = 2; hill_arr5 = 3; hill_ckx3 = 5
hill_ahp6 = 3; hill_phb = 3